Relations of Homo sapiens TAGAP-AS1 in Comparative Toxicogenomics Database, through Pathway Commons

TAGAP-AS1 is affected by acrylamide [PMID 32763439].